MCC (Homo sapiens): relations recorded in Comparative Toxicogenomics Database
This database curates links between chemicals and genes. Its gene-to-gene pairs are inferred by rule, often only because both genes are linked to the same chemical, so the cited papers may not show a direct effect.

MCC has its expression controlled by NOG [PMID 27188386].
MCC is affected by 17beta-hydroxy-17-methylestra-4,9,11-trien-3-one [PMID 17010196]; Aflatoxin B2 alpha [PMID 30157460]; CGP 52608 [PMID 28238834]; FR900359 [PMID 37730182]; Lactic Acid [PMID 30851411]; afimoxifene [PMID 21233418]; aflatoxin B1 [PMID 30157460]; aristolochic acid A [PMID 33212167]; benzo[a]pyrene [PMID 19770486, 22316170, 27901495, 30157460]; benzo[e]pyrene [PMID 30157460]; cadmium dichloride [PMID 12634122]; caffeine [PMID 35688186]; crocidolite asbestos [PMID 29523930]; cyclosporin A [PMID 27989131]; dichromium trioxide [PMID 12634122]; dorsomorphin [PMID 27188386]; doxorubicin [PMID 29803840]; entinostat [PMID 26272509, 27188386]; estrogen [PMID 21233418]; ethyl methanesulfonate [PMID 23649840]; formaldehyde [PMID 23649840]; lead diacetate [PMID 12634122]; leflunomide [PMID 28988120]; mercury dibromide [PMID 26272509, 27188386]; methapyrilene [PMID 30157460].
MCC is affected by methyl methanesulfonate [PMID 23649840]; methylmercury chloride [PMID 23179753, 26272509, 27188386, 28001369]; nickel sulfate [PMID 22714537]; p-chloromercuribenzoic acid [PMID 26272509, 27188386]; panobinostat [PMID 26272509, 27188386]; paracetamol [PMID 21420995, 33387578]; phenylmercury acetate [PMID 26272509, 27188386]; potassium chromate [PMID 22714537]; silicon dioxide [PMID 25351596]; sodium arsenite [PMID 12634122, 17879257]; sunitinib [PMID 31533062]; trichostatin A [PMID 24935251, 26272509, 27188386]; triphenyl phosphate [PMID 35776891]; urethane [PMID 28818685]; valproic acid [PMID 23179753, 24383497, 24935251, 26272509, 27188386, 28001369 and 1 more]; vorinostat [PMID 26272509, 27188386].
MCC is in a complex with RORA.